hsa-miR-340;hsa-miR-340*
Organism: Homo sapiens
Identifier: MIMAT0000750

Regulation collected from pathway and interaction resources:
NFKB1 (Nuclear factor NF-kappa-B p105 subunit) represses transcription of hsa-miR-340;hsa-miR-340* [TransmiR; PMID 24418602]